One subsystem of Imam2013 - Metabolic network in Rhodobacter sphaeroides (iRsp1140) (BioModels MODEL1304240000), a genome-scale metabolic model of Cereibacter sphaeroides: 17 reactions and 12 genes.

- 5-Dehydro-4-deoxy-D-glucuronate <-> (4S)-4,6-Dihydroxy-2,5-dioxohexanoate in the cytosol. 5-keto-4-deoxyuronate isomerase, encoded by RSP_0482.
- 2-Dehydro-3-deoxy-D-gluconate + NAD <-> (4S)-4,6-Dihydroxy-2,5-dioxohexanoate + NADH + H in the cytosol. 2-deoxy-D-gluconate 3-dehydrogenase, encoded by RSP_0481.
- D-Glucuronate <-> D-Fructuronate in the cytosol. glucuronate isomerase, encoded by RSP_0488.
- D-Mannonate + NAD <-> D-Fructuronate + NADH + H in the cytosol. D-mannonate oxidoreductase, encoded by RSP_0480.
- D-Altronate -> 2-Dehydro-3-deoxy-D-gluconate + H2O in the cytosol. altronate hydrolase, encoded by RSP_1610.
- ATP + 2-Dehydro-3-deoxy-D-gluconate <-> ADP + 2-Dehydro-3-deoxy-6-phospho-D-gluconate + H in the cytosol. 2-keto-3-deoxygluconate kinase, encoded by RSP_0490.
- D-Mannonate -> 2-Dehydro-3-deoxy-D-gluconate + H2O in the cytosol. mannonate dehydratase, encoded by RSP_0773.
- D-Glucose <-> D-Fructose in the cytosol. xylose isomerase, encoded by RSP_1176.
- D-Xylose <-> D-Xylulose in the cytosol. xylose isomerase, encoded by RSP_1176.
- ATP + D-Xylulose <-> ADP + D-Xylulose5-phosphate + H in the cytosol. xylulose kinase, encoded by RSP_1177.
- Xylitol + NAD <-> D-Xylulose + NADH + H in the cytosol. ribitol 2-dehydrogenase, encoded by RSP_3704.
- Ribitol + NAD <-> D-Ribulose + NADH + H in the cytosol. ribitol 2-dehydrogenase, encoded by RSP_3704.
- ATP + D-Ribulose <-> ADP + D-Ribulose5-phosphate + H in the cytosol. D-ribulokinase, encoded by RSP_3705.
- D-Arabitol + NAD <-> D-Arabinose + NADH + H in the cytosol. ribitol 2-dehydrogenase, encoded by RSP_3704.
- D-Gluconicacid -> 2-Dehydro-3-deoxy-D-gluconate + H2O in the cytosol. RXN1322, encoded by ?.
- D-Altronate + NAD <-> D-Tagaturonate + NADH + H in the cytosol. D-Altronate:NAD+ 3-oxidoreductase, encoded by RSP_0480.
- D-Galacturonate <-> D-Tagaturonate in the cytosol. D-Galacturonate aldose-ketose-isomerase, encoded by RSP_0488.

Genes: RSP_0482, RSP_0481, RSP_0490, RSP_0488, RSP_1610, RSP_0773, RSP_0480, RSP_1177, RSP_1176, RSP_3705, RSP_3704, ?

Subsystem: Pentose and glucuronate interconversions